Curated chemical-gene interactions, Comparative Toxicogenomics Database
Organism: Danio rerio

Effects on cell and tissue processes:
- [diphenyleneiodonium co-treated with the compound] inhibits the reaction [methylmercuric chloride results in decreased hair cell differentiation], in Embryo, Nonmammalian (PMID 34954246)

Compound: 3-benzyl-7-(2-benzoxazolyl)thio-1,2,3-triazolo(4,5-d)pyrimidine (MeSH C511179)
